Kinetic measurements of one enzymatic reaction
Rattus norvegicus: hexokinase (EC 2.7.1.1), Hk1 (P05708), Hk2 (P27881), Hk3 (P27926). Source: Control of glucose utilization in working perfused rat heart (PMID 7929251).
  - reverse direction; tissue heart; rate law Michaelis-Menten; pH 7.2, 38 °C; Vmax 1.062e-07 M s^-1, Km(alpha-D-Glucose 6-phosphate) 4.2e-05 M
Rattus norvegicus: hexokinase (EC 2.7.1.1), Hk2 (P27881), Hk3 (P27926), Hk1 (P05708). Source: Control of glucose utilization in working perfused rat heart (PMID 7929251).
  - forward direction; tissue heart; rate law Reversible Michaelis-Menten; pH 7.2, 38 °C; Vmax 1.062e-07 M s^-1, Km(alpha-D-Glucose) 7.2e-05 M, Km(alpha-D-Glucose 6-phosphate) 4.2e-05 M, Vmax 0.00055 ± 2.25e-05 M s^-1
Rattus norvegicus: hexokinase (EC 2.7.1.1), Hk3 (P27926), Hk1 (P05708), Hk2 (P27881). Source: Control of glucose utilization in working perfused rat heart (PMID 7929251).
  - forward direction; tissue heart; rate law Michaelis-Menten; pH 7.2, 38 °C; Vmax 0.00055 ± 2.25e-05 M s^-1, Km(alpha-D-Glucose) 7.2e-05 M
Rattus norvegicus: hexokinase (EC 2.7.1.1), Hk3 (P27926), Hk2 (P27881), Hk1 (P05708). Source: Control of glucose utilization in working perfused rat heart (PMID 7929251).
  - forward direction; tissue heart; rate law Michaelis-Menten; pH 7.2, 38 °C; Vmax 0.00055 ± 2.25e-05 M s^-1, Km(ATP) 0.000236 M
Rattus norvegicus: glucokinase (EC 2.7.1.2).
  - forward direction; rate law Hill Cooperativity; pH 7.6, 25 °C; concentration(ATP) 0.005 M, concentration(alpha-D-Glucose) 0 to 0.08 M, Hill coefficient(alpha-D-Glucose) 1.4 ± 0.03, Km(alpha-D-Glucose) 0.0044 ± 0.0008 M, S_half(alpha-D-Glucose) 0.0069 ± 0.0005 M, Vmax 3.667e-05 ± 1.167e-05 katal g^-1
  - forward direction; rate law Hill Cooperativity; pH 7.6, 25 °C; concentration(ATP) 0.005 M, Hill coefficient(alpha-D-Glucose) 1.5 ± 0.01, Km(alpha-D-Glucose) 0.0035 ± 0.0005 M, S_half(alpha-D-Glucose) 0.0059 ± 0.0007 M, concentration(alpha-D-Glucose) 0 to 0.08 M, Vmax 0.001183 ± 0.00035 katal g^-1
Saccharomyces cerevisiae: hexokinase (EC 2.7.1.1). Source: Schemes of flux control in a model of Saccharomyces cerevisiae glycolysis (PMID 12180966).
  - forward direction; Keq 2000, concentration(ADP) 0.001282 M, Km(alpha-D-Glucose 6-phosphate) 0.03 M, concentration(ATP) 0.002525 M, Km(alpha-D-Glucose) 8e-05 M, Km(ATP) 0.00015 M, Vmax 236.7, concentration(alpha-D-Glucose 6-phosphate) 0.002675 M, concentration(alpha-D-Glucose) 9.765e-05 M, Km(ADP) 0.00023 M
Saccharomyces cerevisiae: glucokinase (EC 2.7.1.2). Source: Can yeast glycolysis be understood in terms of in vitro kinetics of the constituent enzymes? Testing biochemistry (PMID 10951190).
  - forward direction; Keq 3800, Km(ATP) 0.00015 M, Km(ADP) 0.00023 M, concentration(alpha-D-Glucose 6-phosphate) 0.00245 M, Km(alpha-D-Glucose 6-phosphate) 0.03 M, Km(alpha-D-Glucose) 8e-05 M, concentration(alpha-D-Glucose) 8.7e-05 M, Vmax 0.003774 M s^-1

Reaction: ATP + alpha-D-Glucose <-> alpha-D-Glucose 6-phosphate + ADP (SABIO-RK)